Pathway: pyridoxine 5'-phosphate biosynthesis
Organism: Salmonella paratyphi A (strain AKU_12601)

Class: Cofactor biosynthesis

Sub-pathway: pyridoxine 5'-phosphate from D-erythrose 4-phosphate
Step 1 of 5: D-erythrose-4-phosphate dehydrogenase, gene epd (SSPA2740), UniProt B5BFN5, EC 1.2.1.72
  D-erythrose 4-phosphate + NAD(+) + H2O = 4-phospho-D-erythronate + NADH + 2 H(+) [RHEA:12056]
  Location: Cytoplasm
  Evidence for the pathway: by sequence model
Step 2 of 5: Erythronate-4-phosphate dehydrogenase, gene pdxB (SSPA0458), UniProt B5BCH6, EC 1.1.1.290
  4-phospho-D-erythronate + NAD(+) = (R)-3-hydroxy-2-oxo-4-phosphooxybutanoate + NADH + H(+) [RHEA:18829]
  Location: Cytoplasm
  Function: Catalyzes the oxidation of erythronate-4-phosphate to 3-hydroxy-2-oxo-4-phosphonooxybutanoate.
  Evidence for the pathway: by sequence model
